# Acyl-CoA-binding domain-containing protein 6 (gene ACBD6, UniProt Q9BR61, HMDBP11381, locus 1q25.1)

Organism: Homo sapiens
Location: Cytoplasm
General function: Involved in acyl-CoA binding
Specific function: Binds long-chain acyl-coenzyme A molecules with a strong preference for unsaturated C18:1-CoA, lower affinity for unsaturated C20:4-CoA, and very weak affinity for saturated C16:0- CoA. Does not bind fatty acids
Domains: Ank (PF00023), ACBP (PF00887)

## Associated metabolites
Palmityl-CoA; Heptadecanoyl CoA; Stearoyl-CoA; Eicosanoyl-CoA; Acetyl-CoA; Propionyl-CoA; Butyryl-CoA; Pentanoyl-CoA; Heptanoyl-CoA; Octanoyl-CoA; Nonanoyl-CoA; Decanoyl-CoA (n-C10:0CoA); Undecanoyl-CoA; Lauroyl-CoA; Tetracosanoyl-CoA; Crotonoyl-CoA; Glutaconyl-CoA; trans-2-Hexenoyl-CoA; (2E)-Octenoyl-CoA; (2E)-Decenoyl-CoA; (2E)-Tetradecenoyl-CoA; 3Z-dodecenoyl-CoA; (2E)-Dodecenoyl-CoA; Isobutyryl-CoA; 2-Methylhexanoyl-CoA; Isovaleryl-CoA; Pristanoyl-CoA; 2-Methylbutyryl-CoA; Acrylyl-CoA; (2E)-Hexadecenoyl-CoA; trans-Octadec-2-enoyl-CoA; Hexanoyl-CoA

## Gene Ontology
Function: lipid binding; fatty acid binding; acyl-coa binding; binding

## References
PMID 15489334, PMID 16710414, PMID 18268358